GrhO5, Flavoprotein monooxygenase (MITE MITE0000012; uniprot Q8KSX7, genpept AAM33672.1)

Cofactors: FAD
Was connected to retired MIBiG BGC0000230.

Reaction 1: monooxygenation
  COC1=CC(=O)c2c(O)c3c(c(O)c2C1=O)C(=O)C1(O)c2c(cc4cc(C)oc(=O)c4c2O)CCC1(O)C3=O => COc1cc(O)c2c(O)c3c(c(O)c2c1O)C(O)(C(=O)O)OC1(CCc2cc4cc(C)oc(=O)c4c(O)c2O1)C3=O [intermediate]
  reaction SMARTS: [#6:1]1(=[#8])-[#6:32](-[#8:33]-[#6:34])=[#6:31]-[#6:29](=[#8])-[#6:28]2:[#6:2]-1:[#6:3](-[#8:38]):[#6:4]1:[#6:25](:[#6:26]:2-[#8:27])-[#6:23](=[#8:24])-[#6:21]2(-[#8:22])-[#6:7](-[#8:37])(-[#6:8]3:[#6:18](-[#6:19]-[#6:20]-2):[#6:17]:[#6:16]2:[#6:11](:[#6:12](=[#8:36]):[#8:13]:[#6:14](-[#6:35]):[#6:15]:2):[#6:9]:3-[#8:10])-[#6:5]-1=[#8:6]>>[#6:1]1(-[#8]):[#6:32](-[#8:33]-[#6:34]):[#6:31]:[#6:29](-[#8]):[#6:28]2:[#6:2]:1:[#6:3](-[#8:38]):[#6:4]1:[#6:25](:[#6:26]:2-[#8:27])-[#6:23](=[#8:24])-[#6:21]2(-[#6:20]-[#6:19]-[#6:18]3:[#6:8](:[#6:9](-[#8:10]):[#6:11]4:[#6:16](:[#6:17]:3):[#6:15]:[#6:14](-[#6:35]):[#8:13]:[#6:12]:4=[#8:36])-[#8:22]-2)-[#8]-[#6:7]-1(-[#6:5](=[#8:6])-[#8])-[#8:37]
  evidence: In vitro assay; doi:10.1002/anie.202109384, doi:10.1038/s41467-021-21432-9

References: doi:10.1038/s41467-021-21432-9, doi:10.1002/anie.202109384